3-demethylubiquinol-10 (cpd25888) in ModelSEED biochemistry

formula C58H90O4, charge 0, mass 850.0; SMILES COc1c(O)c(O)c(C)c(C/C=C(\C)CC/C=C(\C)CC/C=C(\C)CC/C=C(\C)CC/C=C(\C)CC/C=C(\C)CC/C=C(\C)CC/C=C(\C)CC/C=C(\C)CCC=C(C)C)c1O; InChIKey VLMQNHNMQVLPQI-AVRCVIBKSA-N

Synonyms: 2-decaprenyl-5-hydroxy-6-methoxy-3-methyl-1,4-benzoquinol; 2-decaprenyl-5-hydroxy-6-methoxy-3-methylhydroquinone; 5-[(2E,6E,10E,14E,18E,22E,26E,30E,34E)-3,7,11,15,19,23,27,31,35,39-decamethyltetraconta-2,6,10,14,18,22,26,30,34,38-decaen-1-yl]-3-methoxy-6-methylbenzene-1,2,4-triol

MetaCyc CPD-9873; ChEBI 64182

Formed in:
- O2 + 6-methoxy-3-methyl-2-all-trans-decaprenyl-1,4-benzoquinol + Donor-H2 <=> H2O + Acceptor + 3-demethylubiquinol-10 (rxn25464, EC 1.14.-.-)
Consumed in:
- S-Adenosyl-L-methionine + 3-demethylubiquinol-10 <=> S-Adenosyl-homocysteine + H+ + ubiquinol(10) (rxn22120, EC 2.1.1.64)